Pathway figure: The temperature‐responsive Ru‐GOx‐PNN nanozyme system for enhancing mPTT
Paper: Thermally Gated Dual‐Cascade Nanozyme for Enhanced Mild‐Temperature Photothermal Therapy. Shuyu Wang, et al. Adv Sci (Weinh). 2026 Mar;13(18). PMC13042585, S1
Text mining of the figure suggests these Homo sapiens genes: LINC02702, NOC2L, HAO1, PNN, CAT, CRAT, LPL, ATP8A2, HSPA1A, HSPA4, MAPK8, MAPK9, MAPK10

Caption: Schematic illustration of the temperature‐responsive Ru‐GOx‐PNN nanozyme system for enhancing mPTT. Under mild hyperthermia triggered by NIR irradiation, the phase‐transition polymeric network (PNN) exposes the catalytic sites of Ru and GOx, activating the cascade catalytic reactions. The GOx‐POD cascade generates •OH, inducing lipid peroxidation and promoting HSP70 degradation, while the GOx‐CAT cascade depletes glucose and inhibits ATP synthesis, further downregulating HSP70 expression. The dual suppression of HSP70 alleviates thermotolerance and activates the JNK signaling pathway, resulting in enhanced tumor cell apoptosis and improved therapeutic efficacy of mPTT
